T-box(Leu) regulon
Clostridium novyi NT, RegPrecise 3

Biological process: Amino acid metabolism
Effector: Leu-tRNA
Regulator family: RF00230
Regulog: T-box(Leu) - Clostridiaceae
Regulator type: RNA regulatory element
Size: 2 genes in 2 operons
Method: comparative genomics reconstruction; positions are relative to the first gene's start codon

Regulated operons:
Operon brnQ1
  Element: TCAAGACATTGACGG... at -381 (score 71.1)
  brnQ1 (NT01CX_2428): branched-chain amino acid transport system II carrier protein
Operon leuS
  Element: TGTTATTGCTTTGAA... at -270 (score 124.9)
  leuS (NT01CX_1372): Leucyl-tRNA synthetase (EC 6.1.1.4)
